Automatic matches of the figure's words to Homo sapiens gene names (unchecked): SHMT1, PSPH, PSAT1, MTHFD1, PHGDH, MTHFD2, MTHFD2L, SHMT2

Caption: Schematic representation of the one-carbon metabolism. The schematic image describes biochemical pathway involved in serine and glycine biosynthesis and in one carbon metabolism, a group of reactions necessary to production of proteins, purines, thymidylate, methionine, cysteine, S-adenosyl-methionine (SAM) and glutathione. Regarding one-carbon units, the current image shows a strong metabolic connection between cytoplasmatic, and mitochondrial enzymes involved in THF production, serine de novo biosynthesis and serine and glycine catabolism. Cytoplasmatic enzymes: PHGDH phosphoglycerate dehydrogenase, PSAT1 phosphoserine aminotransferase 1, PSPH phosphoserine phosphatase, SHMT1 serine hydroxymethyltransferase 1; mitochondrial enzymes: SHMT2 serine hydroxymethyltransferase 2, MTHFD1 methylenetetrahydrofolate dehydrogenase1, MTHFD2 methylenetetrahydrofolate dehydrogenase2, MTHFD2L methylenetetrahydrofolate dehydrogenase NADP+ dependent 2 like, GCS glycine cleavage system. Biochemical compounds: 3-PG 3-phospoglycerate, 3-PP 3-phosphopyruvate, 3-PS 3-phosposerine, THF tetrahydrofolate, 5,10-me-THF 5,10-methylenetetrahydrofolate, 5-me-THF 5-methylenetetrahydrofolate, 10-f-THF 10-formate-tetrahydrofolate
Paper: Serine and one-carbon metabolisms bring new therapeutic venues in prostate cancer. Carlo Ganini, et al. Discov Oncol. 2021 Dec;12:45. PMC8777499, F1
Pathway figure: Serine and one-carbon metabolisms bring new therapeutic venues in prostate cancer
